One subsystem of iCstr1116FB23 (BioModels MODEL2304270004), a genome-scale metabolic model of Corynebacterium striatum: 13 reactions and 20 genes.

reaction | equation | compartment | EC | gene rule | PMID
4-aminobutyrate transaminase | 4-Aminobutanoate + 2-Oxoglutarate => L-Glutamate + Succinic semialdehyde | default | 2.6.1.19 | I6I73_04375 | -
Succinate-semialdehyde dehydrogenase (NAD) | H2O + Nicotinamide adenine dinucleotide + Succinic semialdehyde => 2 H+ + Nicotinamide adenine dinucleotide - reduced + Succinate | default | 1.2.1.16, 1.2.1.24 | I6I73_08075 or I6I73_02965 or I6I73_04360 or I6I73_04370 | -
Succinyl-CoA:acetate CoA transferase | Acetate + Succinyl-CoA <=> Acetyl-CoA + Succinate | default | 2.8.3.18 | I6I73_09850 | -
Acetyl-CoA C-acetyltransferase | 2 Acetyl-CoA <=> Acetoacetyl-CoA + Coenzyme A | default | 2.3.1.9 | I6I73_08325 or I6I73_03375 or I6I73_04590 | -
3-hydroxyacyl-CoA dehydrogenase (acetoacetyl-CoA) | Acetoacetyl-CoA + H+ + Nicotinamide adenine dinucleotide - reduced <=> (S)-3-Hydroxybutanoyl-CoA + Nicotinamide adenine dinucleotide | default | 1.1.1.35 | I6I73_08315 or I6I73_03340 | -
3-hydroxyacyl-CoA dehydratase (3-hydroxybutanoyl-CoA) | (S)-3-Hydroxybutanoyl-CoA <=> Crotonoyl-CoA + H2O | default | 4.2.1.150, 4.2.1.17, 4.2.1.55 | I6I73_08330 or I6I73_03365 | -
3-hydroxyacyl-CoA dehydrogenase (acetoacetyl-CoA) | (S)-3-Hydroxybutanoyl-CoA + Nicotinamide adenine dinucleotide => Acetoacetyl-CoA + H+ + Nicotinamide adenine dinucleotide - reduced | default | 1.1.1.35 | I6I73_08315 or I6I73_03340 | -
Succinate-semialdehyde dehydrogenase (NADP) | H2O + Nicotinamide adenine dinucleotide phosphate + Succinic semialdehyde => 2 H+ + Nicotinamide adenine dinucleotide phosphate - reduced + Succinate | default | 1.2.1.16, 1.2.1.79 | I6I73_08075 or I6I73_02965 or I6I73_04360 or I6I73_04370 | -
Succinyl-coA reductase (NADPH) | H+ + Nicotinamide adenine dinucleotide phosphate - reduced + Succinyl-CoA <=> Coenzyme A + Nicotinamide adenine dinucleotide phosphate + Succinic semialdehyde | default | 1.2.1.76 | I6I73_08075 | -
Acetolactate synthase | H+ + 2 Pyruvate => (S)-2-Acetolactate + CO2 | default | 2.2.1.6 | I6I73_04325 or (I6I73_02055 and I6I73_02060) | -
Acetolactate decarboxylase | (S)-2-Acetolactate + H+ => R Acetoin + CO2 | default | 4.1.1.5 | I6I73_04685 | -
Acetoin dehydrogenase | R Acetoin + Nicotinamide adenine dinucleotide => Diacetyl + H+ + Nicotinamide adenine dinucleotide - reduced | default | 1.1.1.303 | I6I73_06260 | -
Pyruvate formate lyase | Coenzyme A + Pyruvate => Acetyl-CoA + Formate | default | 2.3.1.54 | I6I73_10115 or I6I73_10125 or (I6I73_10115 and I6I73_10125) | -

Subsystem: Butanoate metabolism